Candidate Homo sapiens genes, from OCR of the figure and alias matching: MAPK1, MAPK3, MAPK11, MAPK12, MAPK13, MAPK14, MAPK8, MAPK9, MAPK10, NTRK2, AKT1, AKT2, AKT3, PIK3CA, PIK3CB, PIK3CD, PIK3CG, PIK3R3, PIK3R4, PIK3R5, PIK3R6, PIK3R1, PIK3R2

Caption: The BDNF/TrkB signaling pathway. M-BDNF isoforms interact with TrkB receptors to activate intracellular signaling cascades. M-BDNF/TrkB receptor complexes trigger MAPK, PI3K/Akt, and PLC-γ signaling pathways, and each pathway has its specific function.
Paper: Effect of acupuncture on BDNF signaling pathways in several nervous system diseases. Chenxin Miao, et al. Front Neurol. 2023;14:1248348. PMC10536971, F2
Pathway figure: Effect of acupuncture on BDNF signaling pathways in several nervous system diseases
